O-Propanoylcarnitine
KEGG compound C03017
Also called: O-Propionylcarnitine

[Properties]
  Formula: C10H19NO4
  Exact mass: 217.1314
  Mol weight: 217.26

[Classification]
  Lipids > FA  Fatty acyls > FA07 Fatty esters > FA0707 Fatty acyl carnitines

[Cross-references]
  PubChem: 5923
  ChEBI: 28867
  LIPIDMAPS: LMFA07070005 LMFA07070105
  J-GLOBAL: J608.164I
